A scenario is the conversion of a defined substrate into a defined product. Each reaction list is pooled over the scenarios named above it and their alternative paths, so a single conversion may use only some of its reactions.

Scenario: Sulfate to Sulfide (6 paths)
  H2O + Adenosine 3-5-bisphosphate <=> Phosphate + AMP (EC 3.1.3.7)
  ATP + APS <=> ADP + 3-phosphoadenylylsulfate + H+ (EC 2.7.1.25)
  3-phosphoadenylylsulfate + trdrd <=> Adenosine 3-5-bisphosphate + H+ + Sulfite + trdox (EC 1.8.4.8)
  3 NADPH + 3 H+ + Sulfite => 3 H2O + 3 NADP + H2S (EC 1.8.1.2, 1.8.2.2)
  3 H2O + H2S + 6 Oxidizedferredoxin <=> 6 H+ + Sulfite + 6 Reducedferredoxin (EC 1.8.7.1)
  AMP + Sulfite + A <=> APS + AH2 (EC 1.8.99.2)
  PPi + APS => ATP + Sulfate + H+ (EC 2.7.7.4)
  APS + trdrd <=> AMP + H+ + Sulfite + trdox (EC 1.8.4.10)
  NADP + H+ + 2 Reducedferredoxin <=> NADPH + 2 Oxidizedferredoxin (EC 1.18.1.2)

Name of this SEED subsystem: Inorganic Sulfur Assimilation